Candidate Homo sapiens genes, from OCR of the figure and alias matching: TRPC7, TRPC6, TRPC3, TRPC4, TRPC1, FGFR1, ORAI2, ORAI1, STIM1

Caption: TRPCs in neural stem cells. Scheme showing the two pathways for TRPCs activation: the store-operated (light green arrows) and receptor-operated activation (purple arrows) pathways. Black arrows = agonist GPCR pathways involving Gαq/11 and downstream signaling pathway for Ca2+ ER release; green arrows in the middle of TRPCs and IP3R = extracellular/intracellular Ca2+ entrance and release from de ER, respectively. And, Blunt brown arrow = negative regulation of CaM on TRPCs. Created using BioRender.com.
Paper: Calcium and Neural Stem Cell Proliferation. Dafne Astrid Díaz-Piña, et al. Int J Mol Sci. 2024 Apr;25(7):4073. PMC11012558, F3
Pathway figure: Calcium and Neural Stem Cell Proliferation
